Organism: Streptomyces coelicolor A3(2)
Source: Abasy Atlas

Activated targets (4):
- SCO4002, secreted protein: weak evidence
- SCO4034, RNA polymerase sigma factor: weak evidence
- actII-4 (SCO5085), actinorhodin cluster activator protein: weak evidence
- redD (SCO5877), transcriptional regulator RedD: weak evidence

Regulon: SCO4091 regulon
